Organism: Homo sapiens

Complexes listed under this subunit:
- Fmrp-Lgl complex: FMR1, [this subunit], LLGL2 [Compleat; PMID 15621528]

Subunit: LLGL1